cobaltous chloride
Pelophylax ridibundus, Comparative Toxicogenomics Database, MeSH C018021

Cobaltous chloride results in increased phosphorylation of protein:
- HSPB1, MAPKAPK2 (PMID 17575032)

Interactions in context:
- 6-hydroxy-2,5,7,8-tetramethylchroman-2-carboxylic acid inhibits the reaction [cobaltous chloride results in increased phosphorylation of HSPB1 protein] (PMID 17575032)
- Thioctic Acid inhibits the reaction [cobaltous chloride results in increased phosphorylation of HSPB1 protein] (PMID 17575032)
- 6-hydroxy-2,5,7,8-tetramethylchroman-2-carboxylic acid inhibits the reaction [cobaltous chloride results in increased phosphorylation of MAPKAPK2 protein] (PMID 17575032)
- Thioctic Acid inhibits the reaction [cobaltous chloride results in increased phosphorylation of MAPKAPK2 protein] (PMID 17575032)
